Text mining of the figure suggests these Homo sapiens genes: ILK, GSK3B, CTNNB1, CDH1

Caption: Crosslinks between integrin and wnt signalling. A schematic overview upon important steps of wnt signalling (green) and PI3K/AKT signalling (red) with Gsk3-β (yellow) as centrepiece connecting both pathways. The blue section highlights the involvement of E-cadherin delocalisation through integrin activation in β-catenin accumulation in the nucleus. Canonical wnt signalling begins with the connection between LPR 5/6 and Fzd leading to the recruitment of Dvl and deactivation of axin, which is no longer able to form the destruction complex, leading to Gsk3-β destabilisation. Active wnt signalling ultimately leads to the transcription of wnt-targeted genes that are known to transcribe into pro-migratory, pro-survival, and pro-metastatic factors. After integrin activation, a signalling cascade involving a multitude of proteins is activated, two of which are PI3K and AKT, whose main phosphorylation target is Gsk3-β, therefore, connecting the two pathways. Moreover, E-cadherin delocalisation, through integrin activation, has been shown to release β-catenin into the cytoplasm, where it can act as an effector on the wnt-pathway.
Paper: Integrin Activation Contributes to Lower Cisplatin Sensitivity in MV3 Melanoma Cells by Inducing the Wnt Signalling Pathway. Maria B. R. Piva, et al. Cancers (Basel). 2017 Sep;9(9):125. PMC5615340, Figure 5
Pathway figure: Crosslinks between integrin and wnt signalling
